Major metabolic pathway of dextropropoxyphene
Metabolic N-Dealkylation and N-Oxidation as Elucidators of the Role of Alkylamino Moieties in Drugs Acting at Various Receptors. Babiker M. EH-Haj. Molecules. 2021 Apr;26(7):1917. PMC8036657, Figure 27

Automatic matches of the figure's words to Homo sapiens gene names (unchecked): CYP3A4, PRKACG, PRKAR1A, PRKAR2A, PRKAR2B, PRKACA, PRKACB, PRKAR1B
